Reaction: Octanoate (protein bound) (MNXM147531) + acyl carrier protein = Octanoyl-ACP (n-C8:0ACP) (MNXM90185)
Not balanced or not checked.

The same reaction in each source database:
- BiGG: Acyl carrier protein + Octanoate (protein bound) = H+ + Octanoyl-ACP (n-C8:0ACP)

Names: Lipoyl(octanoyl) transferase; Lipoyl(octanoyl)transferase(apicoplast)

Source identifiers: BiGG LIPOCT, BiGG LIPOCTc
MetaNetX MNXR101089
